TLR2 (Homo sapiens): relations recorded in Comparative Toxicogenomics Database
This database curates links between chemicals and genes. Its gene-to-gene pairs are inferred by rule, often only because both genes are linked to the same chemical, so the cited papers may not show a direct effect.

TLR2 changes the state of CXCL8 [PMID 15910421]; IL10 [PMID 15910421, 24035785]; IL12B [PMID 15910421]; IL6 [PMID 20549640, 24035785]; MAP2K4 [PMID 21112663]; MAPK8 [PMID 21112663, 30935901]; MMP9 [PMID 25200491]; NFKB1 [PMID 15910421]; RELA [PMID 15910421]; TNF [PMID 15910421, 24035785].
TLR2 controls expression of CCL20; CCL5; CXCL10; CXCL11; CXCL8 [PMID 21220698, 30169750]; CXCL9; MMP9 [PMID 25200491]; MUC5AC [PMID 30935901]; PTGS2.
TLR2 has its expression controlled by APP [PMID 22029407]; CAMP; HLA-B [PMID 36423715]; HMGB1; IL13 [PMID 30169750]; TGFB1 [PMID 30165855].
TLR2 is affected by (-)-epigallocatechin 3-gallate [PMID 27890776]; (1->3)-beta-D-glucan [PMID 14726497, 21329777]; 15-deoxy-delta(12,14)-prostaglandin J2 [PMID 20174873]; 17beta-estradiol [PMID 17404688, 19484750, 22217510, 23373633, 30165855, 31614463]; 2,2,2-trichloroethanol [PMID 36423715]; 2-(2-amino-3-methoxyphenyl)chromen-4-one [PMID 21474333]; 3,3',5,5'-tetrabromobisphenol A [PMID 25461914]; 6alpha-methylprednisolone [PMID 19192274]; Arsenic Trioxide [PMID 20471514]; CGP 52608 [PMID 28238834]; Copper [PMID 30911355]; Glucose [PMID 20200188]; Gold [PMID 29705079]; N-acetyl-L-cysteine [PMID 22385246]; Resveratrol [PMID 23452621, 24617573]; Tungsten carbide [PMID 18078969]; Vitamin D metabolite [PMID 23281135]; adapalene [PMID 17518990]; afimoxifene [PMID 23373633]; aldehyde [PMID 25014914]; alfacalcidol [PMID 15946915]; all-trans-retinoic acid [PMID 33167477]; all-trans-retinol [PMID 17033190]; ammonium hexachloroplatinate [PMID 19110044]; atorvastatin [PMID 16387846].
TLR2 is affected by azathioprine [PMID 19192274]; benzene [PMID 15929907, 19162166, 34624356]; benzo[a]pyrene [PMID 27901495]; bisdemethoxycurcumin [PMID 22029407]; bisphenol A [PMID 20678512, 25594700, 28806546, 35341816, 35817127]; bortezomib [PMID 20471514]; butanal [PMID 26079696]; ceftaroline [PMID 27397760]; chelator [PMID 30911355]; chitosan [PMID 21329777]; cisplatin [PMID 16803524]; cobalt atom [PMID 18078969]; cortisol [PMID 17033190]; crocidolite asbestos [PMID 23634900, 25351596]; curcumin [PMID 23452621]; cyclosporin A [PMID 20106945, 27989131]; diclofenac [PMID 19192274, 26934552, 29027214]; dioxygen [PMID 23452621]; doxorubicin [PMID 29959987]; ethylparaben [PMID 37690743]; fonofos [PMID 22847954]; genistein [PMID 23452621]; glutathione [PMID 22385246]; hexamethylene diisocyanate [PMID 19110044]; histamine [PMID 20040740].
TLR2 is affected by hydroxycitronellal [PMID 17936526]; indometacin [PMID 29027214]; indoprofen [PMID 34755645]; isoeugenol [PMID 17936526]; ivermectin [PMID 28653460]; kaempferol 3-O-beta-D-glucosyl-(1->2)-beta-D-glucoside [PMID 22178603]; lipid [PMID 24065615]; lipophosphoglycan; lipopolysaccharide [PMID 10823826, 12176910, 12888452, 16443229, 16864405, 19336472 and 10 more]; lipoteichoic acid [PMID 28003376]; lycopene [PMID 22429818]; metformin [PMID 29309887]; methotrexate [PMID 19192274, 21678067, 24065615, 29027214]; muramyl dipeptide [PMID 15905553]; nickel atom [PMID 25583101]; norethisterone acetate [PMID 22217510]; o-anisidine [PMID 28089782]; paclitaxel [PMID 29309887]; paracetamol [PMID 29067470]; paraquat [PMID 27890776]; parathion [PMID 22847954]; pentanal [PMID 26079696]; peptidoglycan; phenobarbital [PMID 19159669]; phorbol 13-acetate 12-myristate [PMID 28720485].
TLR2 is affected by piroxicam [PMID 19192274]; poly(I:C) [PMID 17669408, 23405061]; prednisolone [PMID 19192274]; progesterone [PMID 17404688, 21549006]; propanal [PMID 26079696]; quercetin [PMID 20828867]; raloxifene hydrochloride [PMID 22217510]; reactive oxygen species [PMID 25800948]; silicon dioxide [PMID 21602193, 23221170, 25351596]; simvastatin [PMID 16387846, 16443229]; sodium aurothiomalate [PMID 19192274]; sodium dodecyl sulfate [PMID 17936526]; terbufos [PMID 22847954]; tibolone [PMID 22217510]; trimellitic anhydride [PMID 19110044]; vorinostat [PMID 28963909].
TLR2 is in a complex with RORA; SAA1.